Pathway figure: Damage site chromatin: open or closed?
Paper: Damage site chromatin: open or closed?. Alexander R. Ball, et al. Curr Opin Cell Biol. ;23(3):277-283. PMC3109140, F1
Automatic matches of the figure's words to Homo sapiens gene names (unchecked): STUB1, ENG, NOC2L

Caption: A. ChIP analysis of endonuclease-induced DSBs. The HO endonuclease in yeast, and the I-SceI and I-PpoI homing endonucleases in mammalian cells, have been used to induce DSBs. While HO and I-PpoI cut endogenous recognition sequences, the I-SceI recognition sequence is introduced into the genome by stable transfection. Factor binding or modification in the vicinity of DSB sites can be analyzed by ChIP using specific PCR primers.B. Fluorescent microscopy analysis following nuclear microirradiation. Selective sub-nuclear exposure of UVC using micropore filters has been used to study the NER pathway. Focused laser microbeams (of various wavelengths, energies, etc.) or charged particles, delivered to sub-micron regions in the cell nucleus (with or without DNA sensitization), have been used mainly to study DSBs. However, other types of damage are also induced, including CPD, SSBs, and in some cases, base damage. In addition, photo-activation of psoralen derivatives by microirradiation induces interstrand crosslinking damage (ICLs).
